Organism: Escherichia coli K-12 MG1655
Source: ECMDB

## Reactions of these enzymes among the pathway's metabolites
1. NAD + Hydrogen ion <=> NADH (R05875); enzyme: 3-phenylpropionate/cinnamic acid dioxygenase ferredoxin--NAD(+) reductase component (hcaD)
2. 3-Hydroxycinnamic acid + Hydrogen ion + NADH + Oxygen => NAD + Water + 2-Hydroxy-3-(4-hydroxyphenyl)propenoic acid; enzyme: 3-(3-hydroxy-phenyl)propionate/3-hydroxycinnamic acid hydroxylase (mhpA)
3. 2-Hydroxy-3-(4-hydroxyphenyl)propenoic acid + Oxygen => Hydrogen ion + 2-Hydroxy-6-ketononatrienedioate; enzyme: 2,3-dihydroxyphenylpropionate/2,3-dihydroxicinnamic acid 1,2-dioxygenase (mhpB)
4. 2-Hydroxy-6-ketononatrienedioate + Water => Hydrogen Ion + Fumaric acid + 2-Hydroxy-2,4-pentadienoate; enzyme: 2-hydroxy-6-oxononadienedioate/2-hydroxy-6-oxononatrienedioate hydrolase (mhpC)
5. trans-Cinnamic acid + Hydrogen Ion + Oxygen + NADH => cis-3-(3-Carboxyethenyl)-3,5-cyclohexadiene-1,2-diol + NAD; enzyme: 3-phenylpropionate/cinnamic acid dioxygenase ferredoxin subunit (hcaC), 3-phenylpropionate/cinnamic acid dioxygenase ferredoxin--NAD(+) reductase component (hcaD), 3-phenylpropionate/cinnamic acid dioxygenase subunit alpha (hcaE), 3-phenylpropionate/cinnamic acid dioxygenase subunit beta (hcaF)
6. NAD + cis-3-(3-Carboxyethenyl)-3,5-cyclohexadiene-1,2-diol => NADH + Hydrogen Ion + 2-Hydroxy-3-(4-hydroxyphenyl)propenoic acid; enzyme: 3-phenylpropionate-dihydrodiol/cinnamic acid-dihydrodiol dehydrogenase (hcaB)
7. 4-hydroxy-2-oxopentanoate + 4-Hydroxy-2-oxopentanoate => Pyruvic acid + Acetaldehyde; enzyme: 4-hydroxy-2-oxovalerate aldolase (mhpE)
8. Acetaldehyde + Coenzyme A + NAD => Hydrogen Ion + NADH + Acetyl-CoA; enzyme: Acetaldehyde dehydrogenase (mhpF)
9. 2 Pyruvic acid => 2-Acetolactate + Carbon dioxide (R00006; PMID 22102590); enzyme: Acetolactate synthase isozyme 1 large subunit (ilvB), Acetolactate synthase isozyme 1 small subunit (ilvN), Acetolactate synthase isozyme 2 large subunit (ilvG), Acetolactate synthase isozyme 2 small subunit (ilvM), Acetolactate synthase isozyme 3 large subunit (ilvI), Acetolactate synthase isozyme 3 small subunit (ilvH)
10. 2-Acetolactate + Carbon dioxide <=> 2 Pyruvic acid (R00006; PMID 22102590); enzyme: Acetolactate synthase isozyme 1 large subunit (ilvB), Acetolactate synthase isozyme 1 small subunit (ilvN), Acetolactate synthase isozyme 2 large subunit (ilvG), Acetolactate synthase isozyme 2 small subunit (ilvM), Acetolactate synthase isozyme 3 large subunit (ilvI), Acetolactate synthase isozyme 3 small subunit (ilvH)

## Proteins
2,3-dihydroxyphenylpropionate/2,3-dihydroxicinnamic acid 1,2-dioxygenase (mhpB, b0348, P0ABR9); 2-hydroxy-6-oxononadienedioate/2-hydroxy-6-oxononatrienedioate hydrolase (mhpC, b0349, P77044); 2-keto-4-pentenoate hydratase (mhpD, b0350, P77608); 3-(3-hydroxy-phenyl)propionate/3-hydroxycinnamic acid hydroxylase (mhpA, b0347, P77397); 3-phenylpropionate-dihydrodiol/cinnamic acid-dihydrodiol dehydrogenase (hcaB, b2541, P0CI31); 3-phenylpropionate/cinnamic acid dioxygenase ferredoxin subunit (hcaC, b2540, P0ABW0); 3-phenylpropionate/cinnamic acid dioxygenase ferredoxin--NAD(+) reductase component (hcaD, b2542, P77650); 3-phenylpropionate/cinnamic acid dioxygenase subunit alpha (hcaE, b2538, P0ABR5); 3-phenylpropionate/cinnamic acid dioxygenase subunit beta (hcaF, b2539, Q47140); 4-hydroxy-2-oxovalerate aldolase (mhpE, b0352, P51020); Acetaldehyde dehydrogenase (mhpF, b0351, P77580); Acetolactate synthase isozyme 1 large subunit (ilvB, b3671, P08142); Acetolactate synthase isozyme 1 small subunit (ilvN, b3670, P0ADF8); Acetolactate synthase isozyme 2 large subunit (ilvG, b4488, P00892); Acetolactate synthase isozyme 2 small subunit (ilvM, b3769, P0ADG1); Acetolactate synthase isozyme 3 large subunit (ilvI, b0077, P00893); Acetolactate synthase isozyme 3 small subunit (ilvH, b0078, P00894)

## Metabolites
2-Acetolactate; 2-Hydroxy-2,4-pentadienoate; 2-Hydroxy-3-(4-hydroxyphenyl)propenoic acid; 2-Hydroxy-6-ketononatrienedioate; 3-(2,3-Dihydroxyphenyl)propionic acid; 3-(3-Hydroxyphenyl)propanoic acid; 3-Hydroxycinnamic acid; 4-Hydroxy-2-oxopentanoate; Acetaldehyde; Acetyl-CoA; Carbon dioxide; Coenzyme A; Fumaric acid; Hydrogen ion; Iron; NAD; NADH; Oxygen; Pyruvic acid; Succinic acid; Water; cis-3-(3-Carboxyethenyl)-3,5-cyclohexadiene-1,2-diol; trans-Cinnamic acid

Pathway: 2-Oxopent-4-enoate metabolism (PW001890)